HERP1/HEY2-NCOR-SIN3A complex
Homo sapiens, CORUM

HERP1/HEY2 associates with the SIN3A complex. The authors state that SIN3A is part of the SIN3A complex, described in PMID:11784859.

Functions: DNA binding; nucleus; DNA topological change; negative regulation of DNA-templated transcription; chromosome organization
Purification: anti tag coimmunoprecipitation
Reference: PMID 11486045

Subunits (4):
- HDAC1 (histone deacetylase 1): Histone deacetylase 1
- HEY2 (hes related family bHLH transcription factor with YRPW motif 2): Hairy/enhancer-of-split related with YRPW motif protein 2
- NCOR2 (nuclear receptor corepressor 2): Nuclear receptor corepressor 2
- SIN3A (SIN3 transcription regulator family member A): Paired amphipathic helix protein Sin3a
